UMP biosynthesis via salvage pathway in Metamycoplasma arthritidis (strain 158L3-1) (Mycoplasma arthritidis)

Class: Pyrimidine metabolism

Sub-pathway: UMP from uracil
Step 1 of 1: Uracil phosphoribosyltransferase, gene upp (MARTH_orf240), UniProt B3PM96, EC 2.4.2.9
  UMP + diphosphate = 5-phospho-alpha-D-ribose 1-diphosphate + uracil [RHEA:13017]
  Cofactors: Mg(2+)
  Regulation: Allosterically activated by GTP.
  Evidence for the pathway: by sequence model
